Proposed mechanism
Morphine Induces Redox-Based Changes in Global DNA Methylation and Retrotransposon Transcription by Inhibition of Excitatory Amino Acid Transporter Type 3–Mediated Cysteine Uptake. Malav Trivedi, et al. Mol Pharmacol. 2014 May;85(5):747-757. PMC3990020, F7

Proposed mechanism. In SH-SY5Y cells, morphine inhibition of EAAT3 via the μ-opioid receptor is mediated by MAPK and PKA signaling via Gαi/o and Gαs. Activation of the μ-opioid receptor can also lead to glutamate transporter regulator 3-18 activation (; ), which reduces the level of EAAT3 surface expression. PKA pathways can activate transcriptional factors, such as CREB, but can also activate the PTEN/ubiquitin/Nedd4 pathway, which promotes degradation of EAAT3. Further, the PKA and ERK pathway can also mediate phosphorylation of EAAT3, which can affect surface expression and/or EAAT3 activity directly. Thus, morphine treatment reduces GSH/GSSG and SAM/SAH ratios, leading to epigenetic changes subsequently affecting transcription. CREB, cAMP response element-binding; DNMT, DNA methyl transferase enzyme; Nedd4, neural precursor cell expressed developmentally downregulated protein 4; PTEN, phosphatase and tensin homolog; TFs, transcription factors.
